BNIP2: innate immunity interactions
Curated in InnateDB. Organism: Homo sapiens.

BNIP2 interacts with FATE1 (physical association). two hybrid, PMID 25416956
BNIP2 interacts with FRK (physical association). two hybrid, PMID 21516116; two hybrid, PMID 25416956
BNIP2 interacts with KLC1 (physical association). two hybrid, PMID 25416956
BNIP2 interacts with MYO5B (physical association). two hybrid, PMID 25416956
BNIP2 interacts with UPK1B (physical association). two hybrid, PMID 25416956